INPP5K (inositol polyphosphate-5-phosphatase K)
Signalling relations curated in SPIKE. Organism: Homo sapiens.

- Interacts with: ARL6IP1 (Y2H) [PMID 16189514]